XK 469
Homo sapiens, Comparative Toxicogenomics Database, MeSH C118180

XK 469 results in increased expression of protein:
- CCNA2, TP53 (PMID 11774253)

XK 469 results in decreased activity of protein:
- TOP2A, TOP2B (PMID 38290791)

Interactions in context:
- AOX1 protein affects the metabolism of XK 469 (PMID 20444863)
- XK 469 results in decreased ubiquitination of and results in increased expression of CCNB1 protein (PMID 11774253)

Effects on cell and tissue processes:
- XK 469 promotes the reaction [Daunorubicin results in increased negative regulation of cell population proliferation], in HL-60 Cells (PMID 38290791)
- XK 469 results in increased negative regulation of cell population proliferation, in HL-60 Cells (PMID 38290791)
